Alopecia universalis
KEGG disease H01158
Category: Skin disease

Alopecia universalis is the most severe form of alopecia areata, characterized by generalized scalp and body atrichia with papular lesions. Mutations in the gene HR coding for the Hairless protein are associated with alopecia universalis. It is inherited in autosomal recessive manner.

Genes
- HR (HR lysine demethylase and nuclear receptor corepressor)

Drugs
- Baricitinib
- Ritlecitinib tosylate
- Deuruxolitinib phosphate

Classification
- Human diseases in ICD-11 classification > 14 Diseases of the skin > Skin disorders involving specific cutaneous structures > Disorders of the epidermis or epidermal appendages > Disorders of hair > ED70  Alopecia or hair loss

Cross-references
- ICD-11: ED70.2
- MeSH: C537055
- OMIM: 203655

References
- Nucara S et al. Identification of a new mutation in the gene coding for hairless protein responsible for alopecia universalis: The importance of direct gene sequencing. Dermatol Online J 17:3 (2011)
- Ahmad W et al. Alopecia universalis associated with a mutation in the human hairless gene. Science 279:720-4 (1998) PMID:9445480
- Cichon S et al. Cloning, genomic organization, alternative transcripts and mutational analysis of the gene responsible for autosomal recessive universal congenital alopecia. Hum Mol Genet 7:1671-9 (1998) PMID:9736769
